EC 3.5.1.101: L-proline amide hydrolase

Reaction catalysed:
- (S)-piperazine-2-carboxamide + H2O = (S)-piperazine-2-carboxylate + NH4(+)
- L-prolinamide + H2O = L-proline + NH4(+)
Other names: L-amino acid amidase; S-stereoselective piperazine-2-tert-butylcarboxamide hydrolase
Class: Hydrolases (EC 3.-.-.-) > Acting on carbon-nitrogen bonds, other than peptide bonds (EC 3.5.-.-) > In linear amides (EC 3.5.1.-)
Rhea reactions: L-prolinamide + H2O = L-proline + NH4(+) (RHEA:26510); (S)-piperazine-2-carboxamide + H2O = (S)-piperazine-2-carboxylate + NH4(+) (RHEA:26550)

Swiss-Prot proteins (2 in 2 organisms):
- Pseudomonas azotoformans: laaA (Q76KX0)
- Pseudomonas fluorescens (strain SBW25): laaA (C3K630)
